Pathway figure: In the absence of Hedgehog (HH) ligand (SHH, IHH, and DHH), the Patched 1 (PTCH) transmembrane receptor at the base of the primary cilium maintains inhibition of Smoothened (SMO) G protein coupled receptor (GPCR) signaling
Paper: Hedgehog Signaling: Implications in Cancers and Viral Infections. Sidney Iriana, et al. Int J Mol Sci. 2021 Feb;22(3):1042. PMC7864517, F2
Possible Homo sapiens genes, matched automatically to the figure's text: SMO, SHH, KIF7, GLI1, GLI3, GLI2, SUFU, BCL2, VEGFC, TWIST2, NANOG, SOX2
Possible Mus musculus genes, matched automatically to the figure's text: Smo, Shh, H1, Ptch1, Kif7, Gli1, Gli3, Gli2, Sufu, Bcl2, Twist2, Nanog

Caption: In the absence of Hedgehog (HH) ligand (SHH, IHH, and DHH), the Patched 1 (PTCH) transmembrane receptor at the base of the primary cilium maintains inhibition of Smoothened (SMO) G protein coupled receptor (GPCR) signaling. Upon HH binding, SMO inhibition is relieved and activates GLI transcription factors, usually sequestered by Suppressor of fused (SUFU), KIF7, and FUSED. GLIA refers to the transcriptionally active form of GLI. SMO is a popular drug target for cyclopamine, while GLI1 and GLI2-induced transcription can be inhibited by GANT61. It inhibits the HH signaling pathway downstream of SMO and SUFU, causing GLI1 nuclear accumulation. Target gene expression includes CYCLIN D1/2, CYCLIN E1, GLI1, N-MYC, Patched1, VEGF-C, and SNAIL to upregulate cell proliferation and tumor survival.
